Source: MetaCyc pathway diagram

Processes:
1. geranyl diphosphate => (-)-bornyl-diphosphate
   catalysed by: (-)-bornyl diphosphate synthase
2. H2O + (-)-bornyl-diphosphate => diphosphate + (-)-borneol
   catalysed by: (-)-bornyl diphosphate hydrolase
3. NAD+ + (-)-borneol => (-)-camphor + NADH + H+
   catalysed by: (-)-borneol dehydrogenase

This is the pathway (-)-camphor biosynthesis

Identifier: PWY-6991
